# Human umbilical vein endothelial cells
Organism: Homo sapiens
Source: UniProt tissue, tissue

Members (3):
1. ADD2, ADGRL4, MGST2